Coenzyme A biosynthesis in Mycobacterium sp. (strain KMS)

Class: Cofactor biosynthesis

Sub-pathway: CoA from (R)-pantothenate
Step 1 of 5: Pantothenate kinase, gene coaA (Mkms_4208), UniProt A1UKP2, EC 2.7.1.33
  (R)-pantothenate + ATP = (R)-4'-phosphopantothenate + ADP + H(+) [RHEA:16373]
  Location: Cytoplasm
  Evidence for the pathway: by sequence model
Step 1 of 5: Type III pantothenate kinase, gene coaX (Mkms_4846), UniProt A1UMH8, EC 2.7.1.33
  (R)-pantothenate + ATP = (R)-4'-phosphopantothenate + ADP + H(+) [RHEA:16373]
  Cofactors: NH4(+), K(+)
  Location: Cytoplasm
  Evidence for the pathway: by sequence model
Step 4 of 5: Phosphopantetheine adenylyltransferase, gene coaD (Mkms_1991), UniProt A1UED2, EC 2.7.7.3
  (R)-4'-phosphopantetheine + ATP + H(+) = 3'-dephospho-CoA + diphosphate [RHEA:19801]
  Cofactors: Mg(2+)
  Location: Cytoplasm
  Evidence for the pathway: by sequence model
